# lipoyl synthase
EC 2.8.1.8
Class: Transferases > Transferring sulfur-containing groups > Sulfurtransferases
Systematic name: [protein]-N6-(octanoyl)-L-lysine:an [Fe-S] cluster scaffold protein carrying a [4Fe-4S]2+ cluster sulfurtransferase
Also called: lipA (gene name); LS; lipoate synthase; protein 6-N-(octanoyl)lysine:sulfur sulfurtransferase; protein N6-(octanoyl)lysine:sulfur sulfurtransferase; protein N6-(octanoyl)lysine:sulfur-(sulfur carrier) sulfurtransferase

Reaction:
[protein]-N6-(octanoyl)-L-lysine + an [Fe-S] cluster scaffold protein carrying a [4Fe-4S]2+ cluster + 2 S-adenosyl-L-methionine + 2 oxidized [2Fe-2S] ferredoxin + 6 H+ = [protein]-N6-[(R)-dihydrolipoyl]-L-lysine + an [Fe-S] cluster scaffold protein + 2 sulfide + 4 Fe3+ + 2 L-methionine + 2 5'-deoxyadenosine + 2 reduced [2Fe-2S] ferredoxin

Reactions in KEGG:
[Protein]-N6-(octanoyl)-L-lysine + [Fe-S] cluster scaffold protein carrying a [4Fe-4S]2+ cluster + 2 S-Adenosyl-L-methionine + 2 Reduced [2Fe-2S] ferredoxin + 8 H+ <=> [Protein]-N6-[(R)-dihydrolipoyl]-L-lysine + [Fe-S] cluster scaffold protein + 2 Hydrogen sulfide + 4 Fe2+ + 2 L-Methionine + 2 5'-Deoxyadenosine + 2 Oxidized [2Fe-2S] ferredoxin (R07767)
[Lipoyl-carrier protein E2]-N6-octanoyl-L-lysine + [Fe-S] cluster scaffold protein carrying a [4Fe-4S]2+ cluster + 2 S-Adenosyl-L-methionine + 2 Reduced [2Fe-2S] ferredoxin + 8 H+ <=> Enzyme N6-(dihydrolipoyl)lysine + [Fe-S] cluster scaffold protein + 2 Hydrogen sulfide + 4 Fe2+ + 2 L-Methionine + 2 5'-Deoxyadenosine + 2 Oxidized [2Fe-2S] ferredoxin (R12423)
[Glycine cleavage system H]-N6-octanoyl-L-lysine + [Fe-S] cluster scaffold protein carrying a [4Fe-4S]2+ cluster + 2 S-Adenosyl-L-methionine + 2 Reduced [2Fe-2S] ferredoxin + 8 H+ <=> Dihydrolipoylprotein + [Fe-S] cluster scaffold protein + 2 Hydrogen sulfide + 4 Fe2+ + 2 L-Methionine + 2 5'-Deoxyadenosine + 2 Oxidized [2Fe-2S] ferredoxin (R12424)

Substrates:
[protein]-N6-(octanoyl)-L-lysine; [Fe-S] cluster scaffold protein carrying a [4Fe-4S]2+ cluster; S-adenosyl-L-methionine; oxidized [2Fe-2S] ferredoxin; H+

Products:
[protein]-N6-[(R)-dihydrolipoyl]-L-lysine; [Fe-S] cluster scaffold protein; sulfide; Fe3+; L-methionine; 5'-deoxyadenosine; reduced [2Fe-2S] ferredoxin

Pathways:
Lipoic acid metabolism (map00785)
Metabolic pathways (map01100)

Comment:
This enzyme catalyses the final step in the de-novo biosynthesis of the lipoyl cofactor, the attachment of two sulfhydryl groups to C6 and C8 of a pendant octanoyl chain. It is a member of the 'AdoMet radical' (radical SAM) family, all members of which produce the 5'-deoxyadenosin-5'-yl radical and methionine from AdoMet (S-adenosylmethionine) by the addition of an electron from an iron-sulfur centre. The enzyme contains two [4Fe-4S] clusters. The first cluster produces the radicals, which are converted into 5'-deoxyadenosine when they abstract hydrogen atoms from C6 and C8, respectively, leaving reactive radicals at these positions that interact with sulfur atoms within the second (auxiliary) cluster. Having donated two sulfur atoms, the auxiliary cluster is degraded during catalysis, but is regenerated immediately by the transfer of a new cluster from iron-sulfur cluster carrier proteins [8]. Lipoylation is essential for the function of several key enzymes involved in oxidative metabolism, as it converts apoprotein into the biologically active holoprotein. Examples of such lipoylated proteins include pyruvate dehydrogenase (E2 domain), 2-oxoglutarate dehydrogenase (E2 domain), the branched-chain 2-oxoacid dehydrogenases and the glycine cleavage system (H protein) [1,2]. An alternative lipoylation pathway involves EC 6.3.1.20, lipoate---protein ligase, which can lipoylate apoproteins using exogenous lipoic acid (or its analogues) [4].

Orthologs:
lipoyl synthase (lipA, LIAS, K03644): human LIAS; budding yeast LIP5; Arabidopsis LIP1, AT5G08415; E. coli lipA

History:
EC 2.8.1.8 created 2006, modified 2014, modified 2018

References:
Cicchillo RM and Booker SJ. Mechanistic investigations of lipoic acid biosynthesis in Escherichia coli: both sulfur atoms in lipoic acid are contributed by the same lipoyl synthase polypeptide. J Am Chem Soc 127:2860-1 (2005) PMID:15740115
Vanden Boom TJ et al. Lipoic acid metabolism in Escherichia coli: isolation of null mutants defective in lipoic acid biosynthesis, molecular cloning and characterization of the E. coli lip locus, and identification of the lipoylated protein of the glycine cleavage system. J Bacteriol 173:6411-20 (1991) PMID:1655709
Zhao X et al. Assembly of the covalent linkage between lipoic acid and its cognate enzymes. Chem Biol 10:1293-302 (2003) PMID:14700636
Cicchillo RM et al. Lipoyl synthase requires two equivalents of S-adenosyl-L-methionine to synthesize one equivalent of lipoic acid. Biochemistry 43:6378-86 (2004) PMID:15157071
Jordan SW and Cronan JE Jr. A new metabolic link. The acyl carrier protein of lipid synthesis donates lipoic acid to the pyruvate dehydrogenase complex in Escherichia coli and mitochondria. J Biol Chem 272:17903-6 (1997) PMID:9218413
Miller JR et al. Escherichia coli LipA is a lipoyl synthase: in vitro biosynthesis of lipoylated pyruvate dehydrogenase complex from octanoyl-acyl carrier protein. Biochemistry 39:15166-78 (2000) PMID:11106496
Perham RN. Swinging arms and swinging domains in multifunctional enzymes: catalytic machines for multistep reactions. Annu Rev Biochem 69:961-1004 (2000) PMID:10966480
McCarthy EL and Booker SJ. Destruction and reformation of an iron-sulfur cluster during catalysis by lipoyl  synthase. Science 358:373-377 (2017) PMID:29051382
